EC 3.4.21.46: complement factor D (BRENDA) (part 3 of 3)
Reaction: selective cleavage of Arg-/-Lys bond in complement factor B when in complex with complement subcomponent C3b or with cobra venom factor

Protein in Mus musculus C57BL/6: studied in [Cresci 2015]

References:
[Cresci 2015] Cresci, G.A.; Allende, D.; McMullen, M.R.; Nagy, L.E. Alternative complement pathway component Factor D contributes to efficient clearance of tissue debris following acute CCl4-induced injury (2015), Mol. Immunol., 64, 9-17.